MNXR182676: dihydroorotate dehydrogenase

Reaction: benzosemiquinone + (S)-dihydroorotate = orotate + hydroquinone
Not balanced or not checked.
Compounds:
- benzosemiquinone (MNXM1107635; chebi:17977), C6H5O2, charge 0, SMILES [O]C1=CC=C(O)C=C1
- (S)-dihydroorotate (MNXM252; chebi:30864), C5H5N2O4, charge -1, SMILES O=C1C[C@@H](C(=O)[O-])NC(=O)N1
- orotate (MNXM235; chebi:30839), C5H3N2O4, charge -1, SMILES O=C1C=C(C(=O)[O-])NC(=O)N1
- hydroquinone (MNXM376; chebi:17594), C6H6O2, charge 0, SMILES OC1=CC=C(O)C=C1
EC numbers: 1.3.5.2 (dihydroorotate dehydrogenase (quinone))

The same reaction in each source database:
- ModelSEED rxn39000 (dihydroorotate dehydrogenase; DIHYDROOROTATE-DEHYDROGENASE-RXN.w.brachyexp.BENZOSEMIQUINONE_HYDROQUINONE): S-Dihydroorotate + p-Benzosemiquinone = H+ + Orotate + Quinol
